MNXR194475: reaction in the MetaNetX namespace

Reaction: hexadecanoyl-CoA (MNXM1106160) + sphinga-(4E,8E)-dienine (MNXM14685) = N-hexadecanoylsphinga-(4E,8E)-dienine (MNXM1120414) + H(+) (MNXM1) + CoA (MNXM727276)
Mass and charge balanced.
Compounds:
- hexadecanoyl-CoA (MNXM1106160; chebi:57379), C37H62N7O17P3S, charge -4, SMILES CCCCCCCCCCCCCCCC(=O)SCCNC(=O)CCNC(=O)[C@H](O)C(C)(C)COP(=O)([O-])OP(=O)([O-])OC[C@H]1O[C@@H](N2C=NC3=C2N=CN=C3N)[C@H](O)[C@@H]1OP(=O)([O-])[O-]
- sphinga-(4E,8E)-dienine (MNXM14685; chebi:72758), C18H36NO2, charge 1, SMILES CCCCCCCCC/C=C/CC/C=C/[C@@H](O)[C@@H]([NH3+])CO
- N-hexadecanoylsphinga-(4E,8E)-dienine (MNXM1120414; chebi:157623), C34H65NO3, charge 0, SMILES CCCCCCCCC/C=C/CC/C=C/[C@@H](O)[C@H](CO)NC(=O)CCCCCCCCCCCCCCC
- H(+) (MNXM1; mnx:PROTON), H, charge 1, SMILES [H+]
- CoA (MNXM727276; chebi:57287), C21H32N7O16P3S, charge -4, SMILES CC(C)(COP(=O)([O-])OP(=O)([O-])OC[C@H]1O[C@@H](N2C=NC3=C2N=CN=C3N)[C@H](O)[C@@H]1OP(=O)([O-])[O-])[C@@H](O)C(=O)NCCC(=O)NCCS

The same reaction in each source database:
- Rhea 65620: sphinga-(4E,8E)-dienine + hexadecanoyl-CoA = N-hexadecanoylsphinga-(4E,8E)-dienine + CoA + H(+)
